MNXR175852: RXN-10859.c

Reaction: Strictosamide + CO2 + 2 H2O = 3alpha(S)-strictosidine
Not balanced or not checked.
Compounds:
- Strictosamide (MNXM12961; chebi:80684), C26H30N2O8, charge 0, SMILES C=C[C@H]1[C@H](O[C@@H]2O[C@H](CO)[C@@H](O)[C@H](O)[C@H]2O)OC=C2C(=O)N3CCC4=C(NC5=CC=CC=C54)[C@@H]3C[C@H]21
- CO2 (MNXM13; chebi:16526), CO2, charge 0, SMILES O=C=O
- H2O (WATER; mnx:WATER), H2O, charge 0, SMILES [H]O[H]
- 3alpha(S)-strictosidine (MNXM728173; chebi:58193), C27H35N2O9, charge 1, SMILES C=C[C@H]1[C@H](O[C@@H]2O[C@H](CO)[C@@H](O)[C@H](O)[C@H]2O)OC=C(C(=O)OC)[C@H]1C[C@@H]1[NH2+]CCC2=C1NC1=CC=CC=C12

The same reaction in each source database:
- ModelSEED rxn21164 (RXN-10859.c): Strictosidine = 2 H2O + CO2 + Strictosamide
